Gestodene
Homo sapiens, Comparative Toxicogenomics Database, MeSH C033273

Gestodene results in decreased activity of protein:
- CYP3A4 (PMID 2271712)
- PROC (PMID 11301170)

Gestodene results in decreased expression of protein:
- PROC, PROS1 (PMID 12730085)

Interactions in context:
- Gestodene binds to and results in decreased activity of AR protein (PMID 25752796)
- Gestodene binds to and results in increased activity of AR protein (PMID 25752796)
- [Ethinyl Estradiol co-treated with Gestodene] results in increased expression of CP protein (PMID 12616983)
- [Ethinyl Estradiol co-treated with Gestodene] results in increased expression of CRP protein (PMID 12616983)
- [Ethinyl Estradiol co-treated with Gestodene] results in decreased activity of CYP1A2 protein (PMID 16198659)
- [[Ethinyl Estradiol co-treated with Gestodene] results in decreased activity of CYP1A2 protein] which results in decreased metabolism of tizanidine (PMID 16198659)
- Gestodene inhibits the reaction [CYP1A2 protein results in increased metabolism of Triazines] (PMID 9305587)
- Gestodene inhibits the reaction [CYP3A4 protein results in increased oxidation of Methylenebis(chloroaniline)] (PMID 1740010)
- Gestodene binds to and results in increased activity of ESR1 protein (PMID 25752796)
- [Ethinyl Estradiol co-treated with Gestodene] affects the activity of F10 protein (PMID 11720199)
- [Ethinyl Estradiol co-treated with Gestodene] results in decreased activity of F2 protein (PMID 16522526)
- [Ethinyl Estradiol co-treated with Gestodene] results in decreased expression of F2 protein (PMID 15504374)
- [Ethinyl Estradiol co-treated with Gestodene] results in increased expression of F2 protein (PMID 8950781)
- [Ethinyl Estradiol co-treated with Gestodene] results in increased expression of F7 protein (PMID 12616980, 12618251, 8950781)
- F7 gene polymorphism affects the reaction [[Ethinyl Estradiol co-treated with Gestodene] results in increased expression of F7 protein] (PMID 12616980, 12616980)
- [Ethinyl Estradiol co-treated with Gestodene] affects the activity of F8 protein (PMID 11720199)
- [Ethinyl Estradiol co-treated with Gestodene] results in increased expression of F8 protein (PMID 12618251)
- [Ethinyl Estradiol co-treated with Gestodene] results in increased expression of [FGA protein binds to FGB protein binds to FGG protein] (PMID 12616980, 12616983, 12618251)
- [Ethinyl Estradiol co-treated with Gestodene] results in increased expression of FN1 protein (PMID 15504374)
- Gestodene binds to and affects the activity of PGR protein (PMID 15697108)
- Gestodene binds to and results in increased activity of PGR protein (PMID 25752796)
- [Ethinyl Estradiol co-treated with Gestodene] results in decreased expression of PLAT protein (PMID 12618251)
- [Ethinyl Estradiol co-treated with Gestodene] results in increased activity of PLAT protein (PMID 12618251)
- [Ethinyl Estradiol co-treated with Gestodene] results in increased activity of PLG protein (PMID 11720199)
- [Ethinyl Estradiol co-treated with Gestodene] results in increased expression of PLG protein (PMID 12618251)
- [Ethinyl Estradiol co-treated with Gestodene] affects the expression of PROC protein (PMID 11720199)
- [Ethinyl Estradiol co-treated with Gestodene] results in increased activity of PROC protein (PMID 11994571)
- [Ethinyl Estradiol co-treated with Gestodene] results in increased expression of PROC (PMID 15669648)
- [Ethinyl Estradiol co-treated with Gestodene] results in increased expression of PROC protein (PMID 12618251)
- [Ethinyl Estradiol co-treated with Gestodene] affects the expression of PROS1 protein (PMID 11720199)
- [Ethinyl Estradiol co-treated with Gestodene] results in decreased activity of PROS1 protein (PMID 11994571)
- [Ethinyl Estradiol co-treated with Gestodene] results in decreased expression of PROS1 protein (PMID 12618251, 16522526, 8950781)
- [Ethinyl Estradiol co-treated with Gestodene] results in increased expression of PROS1 (PMID 15669648)
- [Ethinyl Estradiol co-treated with Gestodene] results in decreased activity of SERPINC1 protein (PMID 11994571)
- [Ethinyl Estradiol co-treated with Gestodene] results in decreased expression of SERPINC1 protein (PMID 12618251)
- [Ethinyl Estradiol co-treated with Gestodene] results in increased expression of SERPIND1 (PMID 15669648)
- [Ethinyl Estradiol co-treated with Gestodene] results in increased activity of SERPINE1 protein (PMID 15504374)
- [Ethinyl Estradiol co-treated with Gestodene] results in increased expression of SHBG protein (PMID 10899481)
- [Ethinyl Estradiol co-treated with Gestodene] results in decreased expression of THBD protein (PMID 8950781)
- [Ethinyl Estradiol co-treated with Gestodene] results in increased expression of VWF protein (PMID 12616983)
